EC 3.1.4.4: phospholipase D (BRENDA) (part 11 of 23)

Inhibitors (-) (continued):
- N-[2-[4-(4-chloro-2-oxo-2,3-dihydro-1H-benzimidazol-1-yl)piperidin-1-yl]ethyl]-4-fluorobenzamide; Homo sapiens [Lewis 2009]
- N-[2-[4-(5-bromo-2-oxo-2,3-dihydro-1H-benzimidazol-1-yl)piperidin-1-yl]ethyl]-4-chlorobenzamide; Homo sapiens [Lewis 2009]
- N-[2-[4-(5-bromo-2-oxo-2,3-dihydro-1H-benzimidazol-1-yl)piperidin-1-yl]ethyl]-4-fluorobenzamide; Homo sapiens [Lewis 2009]
- N-[2-[4-(5-chloro-2-oxo-2,3-dihydro-1H-benzimidazol-1-yl)piperidin-1-yl]ethyl]-4-methylbenzamide; Homo sapiens [Lewis 2009]
- N-[2-[4-(5-fluoro-2-oxo-2,3-dihydro-1H-benzimidazol-1-yl)piperidin-1-yl]ethyl]naphthalene-2-carboxamide; Homo sapiens [Lewis 2009]
- n-butanol; Homo sapiens [Mor 2009]
- n-butanol (PLD inhibition disrupts the actin cytoskeleton in tobacco pollen tubes; PLD inhibition disrupts the actin cytoskeleton in tobacco pollen tubes; PLD inhibition disrupts the actin cytoskeleton in tobacco pollen tubes); Nicotiana tabacum [Pleskot 2010]
- n-butanol (inhibition of PLD leads to the partial inhibition of the photosynthetic phosphoenolpyruvate carboxylase, C4-PEPC, phosphorylation, overview); Sorghum bicolor [Monreal 2010]
- n-butanol (inhibits phosphatidic acid production by PLD, prevents silymarin elicitation by methyljasmonate or mastoparan, and also impedes its release in non-elicited cultures. Exogenous addition of phosphatidic acid reverses the inhibitory action of nBuOH, both in control and methyljasmonate-treated cultures); Silybum marianum [Madrid 2010]
- n-butanol (n-butanol completely blocks the migration of NBT-II cells on collagen-coated substrates and disturbes the characteristic localization of actin along edge of lamellipodia); Rattus norvegicus [Nagasaki 2008]
- N-ethylmaleimide; Homo sapiens, Sus scrofa [Vinggaard 1995, Okamura 1994]
- N-lauroylethanolamine (mediates differential effects on cellular organization and seedling growth, in part through the differential modulation of specific isoforms of phospholipase D. 1-Butanol induces more pronounced modifications in cytoskeletal organization, seedling growth, and cell division at concentrations severalfold higher than N-lauroylethanolamine); Arabidopsis thaliana [Motes 2005]
- N-laurylsarcosine (0.45%, 0% residual activity); Streptomyces sp. [Simkhada 2007]
- N-laurylsarcosine (75% inhibition at 1.5%); Streptomyces tendae [Mander 2009]
- Na3VO4; Brassica juncea var. juncea [Khatoon 2015]
- NaAlF4; Brassica juncea var. juncea [Khatoon 2015]
- neomycin (abolishes activation by GTP or ATP); Homo sapiens [Huang 2000]
- neomycin (inhibitory in native myocardium, where phosphatidylinositol-4,5-bisphosphate restores, not inhibitory with partially purified enzyme; inhibits activity in human atrial myocardium, but has no effect on the activity of partially solubilized enzyme); Homo sapiens [Kurz 2004a]
- neomycin (inhibits the mechanically induced increase in phosphatidic acid in skeletal muscle); Mus musculus [Hornberger 2006]
- Ni2+ (2.5 mM, complete loss of both hydrolytic activity and transphosphatidylation); Shewanella sp. [Tsuruta 2007]
- no inhibitory effect of metal ions; Streptomyces sp. [Lim 2002]
- oleic acid; Homo sapiens, Rattus norvegicus [Vinggaard 1995, Min 1998]
- p-chloromercuribenzoate; Rattus norvegicus [Taki 1981]
- p-chloromercuribenzoate (complete inhibition); Brassica oleracea, Rattus norvegicus, Glycine max [Yang 1969, Taki 1979, Abousalham 1993]
- palmitic acid; Sus scrofa [Okamura 1994]
- phosphatidic acid; Sus scrofa [Okamura 1994]
- phosphatidylethanolamine; Sus scrofa [Okamura 1994]
- phosphatidylinositol; Sus scrofa [Okamura 1994]
- PMSF (5 mM, 60% inhibition); Streptomyces mobaraensis [Zhou 2018]
- polyoxyethylene-4-lauryl ether (0.45%, 21% residual activity); Streptomyces sp. [Simkhada 2007]
- polyoxylethylene-4-laurylether (relative activity: 3%); Streptomyces sp. [Simkhada 2009a]
- propranolol; Homo sapiens [Cowell 2009]
- prostaglandin E1 (inhibits the activating effect of thrombin; inhibits the activating effect of thrombin. Translocation to the plasma membrane of PLD1 is inhibited but only at high concentration); Homo sapiens [Vorland 2008b]
- protein kinase A (inhibits the activating effect of thrombin. Translocation to the plasma membrane of PLD1, but not PLD2, is inhibited); Homo sapiens [Vorland 2008b]
- Proteinkinase C (phosphorylated and inhibited the enzyme in vitro); Rattus norvegicus [Min 1998]
- resveratrol (a phytoalexin with antiinflammatory activity in C5 anaphylatoxin-stimulated primary neutrophils and in a mouse model of acute peritonitis, blocks PLD activity and membrane recruitment); Mus musculus [Issuree 2009]
- resveratrol (a phytoalexin with antiinflammatory activity in C5 anaphylatoxin-stimulated primary neutrophils, blocks PLD activity and membrane recruitment); Homo sapiens [Issuree 2009]
- SDS; Actinomadura sp., Rattus norvegicus, Streptomyces chromofuscus, Streptomyces hachijoensis [Kokusho 1987, Taki 1981, Taki 1979, Imamura 1979, Okawa 1974]
- SDS (5 mM, 50% inhibition); Streptomyces mobaraensis [Zhou 2018]
- SDS (complete inhibition at 1.5%); Streptomyces tendae [Mander 2009]
- SDS (inhibitory at concentrations at or above that of 1 lysophosphatidylcholine); Brassica oleracea var. capitata [Virto 2000]
- SDS (relative activity: 41%); Streptomyces sp. [Simkhada 2009a]
- Sn2+ (complete inhibition); Streptomyces chromofuscus [Imamura 1979]
- Sn2+ (slight inhibition); Streptomyces hachijoensis [Okawa 1974]
- Sn2+ (stimulates in the absence of Triton X-100); Actinomadura sp. [Kokusho 1987]
- sodium cholate; Streptomyces hachijoensis [Okawa 1974]
- sodium deoxycholate; Streptomyces hachijoensis [Okawa 1974]
- sodium dodecylsulfate (0.45%, 3% residual activity); Streptomyces sp. [Simkhada 2007]
- sodium taurocholate; Rattus norvegicus [Taki 1979]
- sphinganine (does not alter basal PLD2 activity, but inhibits PLD2 activation induced by [D-Ala2,Me Phe4,Glyol5]enkephalin and beta-endorphin, overview); Homo sapiens [Koch 2009]
- Sr2+; Glycine max [Abousalham 1993]
- stearic acid; Sus scrofa [Okamura 1994]
- sucrose monolaurate; Sus scrofa [Okamura 1994]
- Triton CF-54; Rattus norvegicus [Taki 1979]
- Triton CF-54/Tween 80; Rattus norvegicus [Taki 1979]
- Triton X-100; Rattus norvegicus, Homo sapiens, Sus scrofa, Bos taurus [Taki 1981, Taki 1979, Vinggaard 1995, Okamura 1994, Salvador 1998]
- Triton X-100 (activating up to 0.4%, inhibitory above); Rattus norvegicus [Ueda 2001]
- Triton X-100 (complete loss of activity and prohibition of any stimulation by phosphatidylinositol 4,5-bisphosphate); Arabidopsis thaliana [Qin 2006]
- Triton X-100 (inhibitory at concentrations at or above that of 1 lysophosphatidylcholine); Brassica oleracea var. capitata [Virto 2000]
- Triton X-100 (substrate-dependent inhibition); Actinomadura sp. [Kokusho 1987]
- tubulin (increase in local membrane monomeric tubulin concentration inhibits PLD2 activity by direct interaction, carbachol increases the association between PLD2 with tubulin); Chlorocebus aethiops [Chae 2005]
- Tween 20; Rattus norvegicus [Taki 1979]
- Tween 20 (0.45%, 3% residual activity); Streptomyces sp. [Simkhada 2007]
- Tween 80; Rattus norvegicus [Taki 1979]
- Tween 80 (0.45%, 5% residual activity); Streptomyces sp. [Simkhada 2007]
- Zn2+; Glycine max [Abousalham 1993]
- Zn2+ (1 mM, 45% inhibition); Saccharomyces cerevisiae [Tang 2002]
- Zn2+ (10 mM, 47% of initial activity); Acinetobacter radioresistens [Mao 2017]
- Zn2+ (10 mM, complete inhibition); Rattus norvegicus [Ueda 2001]
- Zn2+ (2.5 mM, complete loss of both hydrolytic activity and transphosphatidylation); Shewanella sp. [Tsuruta 2007]

IC50:
- 0.000002 mM for (1S,2S)-N-[2-[4-(5-chloro-2-oxo-2,3-dihydro-1H-benzimidazol-1-yl)piperidin-1-yl]ethyl]-2-phenylcyclopropanecarboxamide (isoform PLD1); Homo sapiens [Lewis 2009]
- 0.000002 mM for N-[(1S)-2-[4-(6-fluoro-2-oxo-2,3-dihydro-1H-benzimidazol-1-yl)piperidin-1-yl]-1-methylethyl]naphthalene-2-carboxamide (isoform PLD1); Homo sapiens [Lewis 2009]
- 0.000003 mM for N-[(1S)-2-[4-(5-chloro-2-oxo-2,3-dihydro-1H-benzimidazol-1-yl)piperidin-1-yl]-1-methylethyl]-3,4-difluorobenzamide (isoform PLD1); Homo sapiens [Lewis 2009]
- 0.000003 mM for N-[2-[4-(5-bromo-2-oxo-2,3-dihydro-1H-benzimidazol-1-yl)piperidin-1-yl]ethyl]-4-chlorobenzamide (isoform PLD1); Homo sapiens [Lewis 2009]
- 0.0000034 mM for N-[2-[1-(3-chlorophenyl)-4-oxo-1,3,8-triazaspiro[4.5]dec-8-yl]ethyl]-5-fluoro-1H-indole-2-carboxamide (isozyme PLD2, pH and temperature not specified in the publication); Homo sapiens [Lavieri 2010]
- 0.0000035 mM for N-[(1S)-2-[4-(5-bromo-2-oxo-2,3-dihydro-1H-benzimidazol-1-yl)piperidin-1-yl]-1-methylethyl]-3,4-difluorobenzamide (isoform PLD1); Homo sapiens [Lewis 2009]
- 0.0000037 mM for (1S,2S)-N-[(1S)-2-[4-(5-fluoro-2-oxo-2,3-dihydro-1H-benzimidazol-1-yl)piperidin-1-yl]-1-methylethyl]-2-phenylcyclopropanecarboxamide (isoform PLD1); Homo sapiens [Lewis 2009]
- 0.000004 mM for 3,4-difluoro-N-[2-[4-(6-fluoro-2-oxo-2,3-dihydro-1H-benzimidazol-1-yl)piperidin-1-yl]ethyl]benzamide (isoform PLD1); Homo sapiens [Lewis 2009]
- 0.000004 mM for N-[(1S)-2-[4-(5-bromo-2-oxo-2,3-dihydro-1H-benzimidazol-1-yl)piperidin-1-yl]-1-methylethyl]-4-chlorobenzamide (isoform PLD1); Homo sapiens [Lewis 2009]
- 0.000004 mM for N-[2-[1-(3,4-difluorophenyl)-4-oxo-1,3,8-triazaspiro[4.5]dec-8-yl]ethyl]-5-fluoro-1H-indole-2-carboxamide (isozyme PLD2, pH and temperature not specified in the publication); Homo sapiens [Lavieri 2010]
- 0.000004 mM for N-[2-[1-(3-chlorophenyl)-4-oxo-1,3,8-triazaspiro[4.5]dec-8-yl]ethyl]naphthalene-2-carboxamide (isozyme PLD2, pH and temperature not specified in the publication); Homo sapiens [Lavieri 2010]
- 0.000004 mM for N-[2-[4-(5-bromo-2-oxo-2,3-dihydro-1H-benzimidazol-1-yl)piperidin-1-yl]ethyl]-4-fluorobenzamide (isoform PLD1); Homo sapiens [Lewis 2009]
- 0.000004 mM for N-[2-[4-(5-fluoro-2-oxo-2,3-dihydro-1H-benzimidazol-1-yl)piperidin-1-yl]ethyl]naphthalene-2-carboxamide (isoform PLD1); Homo sapiens [Lewis 2009]
- 0.000005 mM for N-[2-[1-(3-chlorophenyl)-4-oxo-1,3,8-triazaspiro[4.5]dec-8-yl]ethyl]quinoline-3-carboxamide (isozyme PLD2, pH and temperature not specified in the publication); Homo sapiens [Lavieri 2010]
- 0.0000055 mM for N-[(1S)-2-[4-(5-bromo-2-oxo-2,3-dihydro-1H-benzimidazol-1-yl)piperidin-1-yl]-1-methylethyl]naphthalene-2-carboxamide (isoform PLD1); Homo sapiens [Lewis 2009]
- 0.0000064 mM for 4-chloro-N-[(1S)-2-[4-(5-chloro-2-oxo-2,3-dihydro-1H-benzimidazol-1-yl)piperidin-1-yl]-1-methylethyl]benzamide (isoform PLD1); Homo sapiens [Lewis 2009]
- 0.000007 mM for 4-chloro-N-[2-[4-(6-fluoro-2-oxo-2,3-dihydro-1H-benzimidazol-1-yl)piperidin-1-yl]ethyl]benzamide (isoform PLD1); Homo sapiens [Lewis 2009]
- 0.0000074 mM for 4-chloro-N-[(1S)-2-[4-(5-fluoro-2-oxo-2,3-dihydro-1H-benzimidazol-1-yl)piperidin-1-yl]-1-methylethyl]benzamide (isoform PLD1); Homo sapiens [Lewis 2009]
- 0.000008 mM for (1S,2S)-N-[(1S)-2-[4-(5-chloro-2-oxo-2,3-dihydro-1H-benzimidazol-1-yl)piperidin-1-yl]-1-methylethyl]-2-phenylcyclopropanecarboxamide (isoform PLD1); Homo sapiens [Lewis 2009]
- 0.000008 mM for N-[2-[4-(2-oxo-2,3-dihydro-1H-benzimidazol-1-yl)piperidin-1-yl]ethyl]quinoline-3-carboxamide (isoform PLD1); Homo sapiens [Lewis 2009]
- 0.000009 mM for N-[2-[1-(3,4-difluorophenyl)-4-oxo-1,3,8-triazaspiro[4.5]dec-8-yl]ethyl]-4-fluorobenzamide (isozyme PLD2, pH and temperature not specified in the publication); Homo sapiens [Lavieri 2010]
- 0.00001 mM for N-[(1S)-2-[4-(5-chloro-2-oxo-2,3-dihydro-1H-benzimidazol-1-yl)piperidin-1-yl]-1-methylethyl]-4-fluorobenzamide (isoform PLD1); Homo sapiens [Lewis 2009]
- 0.00001 mM for N-[2-[4-(5-chloro-2-oxo-2,3-dihydro-1H-benzimidazol-1-yl)piperidin-1-yl]ethyl]-4-methylbenzamide (isoform PLD1); Homo sapiens [Lewis 2009]
- 0.000011 mM for 4-fluoro-N-[(1S)-2-[4-(5-fluoro-2-oxo-2,3-dihydro-1H-benzimidazol-1-yl)piperidin-1-yl]-1-methylethyl]benzamide (isoform PLD1); Homo sapiens [Lewis 2009]
- 0.000012 mM for (1S,2S)-N-[(1S)-2-[4-(6-chloro-2-oxo-2,3-dihydro-1H-benzimidazol-1-yl)piperidin-1-yl]-1-methylethyl]-2-phenylcyclopropanecarboxamide (isoform PLD1); Homo sapiens [Lewis 2009]
- 0.000012 mM for 4-fluoro-N-[2-[4-(5-fluoro-2-oxo-2,3-dihydro-1H-benzimidazol-1-yl)piperidin-1-yl]ethyl]benzamide (isoform PLD1); Homo sapiens [Lewis 2009]
- 0.000014 mM for 3,4-difluoro-N-[2-[4-(6-fluoro-2-oxo-2,3-dihydro-1H-benzimidazol-1-yl)piperidin-1-yl]ethyl]benzamide (isoform PLD2); Homo sapiens [Lewis 2009]
- 0.000018 mM for 4-chloro-N-[2-[4-(5-fluoro-2-oxo-2,3-dihydro-1H-benzimidazol-1-yl)piperidin-1-yl]ethyl]benzamide (isoform PLD1); Homo sapiens [Lewis 2009]
- 0.00002 mM for N-[2-[1-(3-fluorophenyl)-4-oxo-1,3,8-triazaspiro[4.5]dec-8-yl]ethyl]naphthalene-2-carboxamide (isozyme PLD2, pH and temperature not specified in the publication); Homo sapiens [Lavieri 2010]
- 0.000021 mM for N-[2-[4-(2-oxo-2,3-dihydro-1H-benzimidazol-1-yl)piperidin-1-yl]ethyl]naphthalene-2-carboxamide (isoform PLD1); Homo sapiens [Lewis 2009]
- 0.000021 mM for N-[2-[4-(4-chloro-2-oxo-2,3-dihydro-1H-benzimidazol-1-yl)piperidin-1-yl]ethyl]-4-fluorobenzamide (isoform PLD1); Homo sapiens [Lewis 2009]
- 0.000023 mM for N-[2-[1-(3,4-difluorophenyl)-4-oxo-1,3,8-triazaspiro[4.5]dec-8-yl]ethyl]naphthalene-2-carboxamide (isozyme PLD2, pH and temperature not specified in the publication); Homo sapiens [Lavieri 2010]
- 0.000025 mM for 5-fluoro-N-[2-[1-(3-fluorophenyl)-4-oxo-1,3,8-triazaspiro[4.5]dec-8-yl]ethyl]-1H-indole-2-carboxamide (isozyme PLD2, pH and temperature not specified in the publication); Homo sapiens [Lavieri 2010]
- 0.000025 mM for N-[(1S)-1-methyl-2-(4-oxo-1-phenyl-1,3,8-triazaspiro[4.5]dec-8-yl)ethyl]naphthalene-2-carboxamide (isoform PLD1); Homo sapiens [Lavieri 2009]
- 0.00003 mM for 5-fluoro-N-[2-[1-(4-fluorophenyl)-4-oxo-1,3,8-triazaspiro[4.5]dec-8-yl]ethyl]-1H-indole-2-carboxamide (isozyme PLD2, pH and temperature not specified in the publication); Homo sapiens [Lavieri 2010]
- 0.00003 mM for N-[2-(4-oxo-1-phenyl-1,3,8-triazaspiro[4.5]dec-8-yl)ethyl]-1-benzothiophene-2-carboxamide (isoform PLD2); Homo sapiens [Lavieri 2009]
- 0.00003 mM for N-[2-[1-(3,4-difluorophenyl)-4-oxo-1,3,8-triazaspiro[4.5]dec-8-yl]ethyl]quinoline-3-carboxamide (isozyme PLD2, pH and temperature not specified in the publication); Homo sapiens [Lavieri 2010]
- 0.000035 mM for (1S,2S)-N-[2-[4-(2-oxo-2,3-dihydro-1H-benzimidazol-1-yl)piperidin-1-yl]ethyl]-2-phenylcyclopropanecarboxamide (isoform PLD1); Homo sapiens [Lewis 2009]
- 0.000038 mM for 3,4-difluoro-N-[(1S)-2-[4-(4-fluoro-2-oxo-2,3-dihydro-1H-benzimidazol-1-yl)piperidin-1-yl]-1-methylethyl]benzamide (isoform PLD1); Homo sapiens [Lewis 2009]
- 0.00004 mM for N-[2-[1-(4-fluorophenyl)-4-oxo-1,3,8-triazaspiro[4.5]dec-8-yl]ethyl]quinoline-3-carboxamide (isozyme PLD2, pH and temperature not specified in the publication); Homo sapiens [Lavieri 2010]
- 0.00004 mM for N-[2-[4-(2-oxo-2,3-dihydro-1H-benzimidazol-1-yl)piperidin-1-yl]ethyl]-3-phenylprop-2-ynamide (isoform PLD1); Homo sapiens [Lewis 2009]
- 0.000042 mM for 4-chloro-N-[2-[4-(6-fluoro-2-oxo-2,3-dihydro-1H-benzimidazol-1-yl)piperidin-1-yl]ethyl]benzamide (isoform PLD2); Homo sapiens [Lewis 2009]
- 0.000042 mM for N-[2-[4-(2-oxo-2,3-dihydro-1H-benzimidazol-1-yl)piperidin-1-yl]ethyl]quinoline-3-carboxamide (isoform PLD2); Homo sapiens [Lewis 2009]
- 0.000043 mM for 4-chloro-N-[(1S)-2-[4-(4-fluoro-2-oxo-2,3-dihydro-1H-benzimidazol-1-yl)piperidin-1-yl]-1-methylethyl]benzamide (isoform PLD1); Homo sapiens [Lewis 2009]
- 0.000046 mM for N-[(1S)-2-[4-(5-chloro-2-oxo-2,3-dihydro-1H-benzimidazol-1-yl)piperidin-1-yl]-1-methylethyl]naphthalene-2-carboxamide (isoform PLD1); Homo sapiens [Lewis 2009]
- 0.00005 mM for N-[2-[1-(3-chlorophenyl)-4-oxo-1,3,8-triazaspiro[4.5]dec-8-yl]ethyl]-4-fluorobenzamide (isozyme PLD2, pH and temperature not specified in the publication); Homo sapiens [Lavieri 2010]
- 0.00005 mM for N-[2-[1-(4-chlorophenyl)-4-oxo-1,3,8-triazaspiro[4.5]dec-8-yl]ethyl]-5-fluoro-1H-indole-2-carboxamide (isozyme PLD2, pH and temperature not specified in the publication); Homo sapiens [Lavieri 2010]
- 0.000061 mM for 4-chloro-N-[2-[4-(5-fluoro-2-oxo-2,3-dihydro-1H-benzimidazol-1-yl)piperidin-1-yl]ethyl]benzamide (isoform PLD2); Homo sapiens [Lewis 2009]
- 0.000063 mM for N-[2-[1-(3-fluorophenyl)-4-oxo-1,3,8-triazaspiro[4.5]dec-8-yl]ethyl]quinoline-2-carboxamide (isozyme PLD2, pH and temperature not specified in the publication); Homo sapiens [Lavieri 2010]
- 0.000066 mM for N-[(1S)-2-[4-(4-fluoro-2-oxo-2,3-dihydro-1H-benzimidazol-1-yl)piperidin-1-yl]-1-methylethyl]naphthalene-2-carboxamide (isoform PLD1); Homo sapiens [Lewis 2009]
- 0.00007 mM for N-[2-[4-(2-oxo-2,3-dihydro-1H-benzimidazol-1-yl)piperidin-1-yl]ethyl]quinoline-6-carboxamide (isoform PLD1); Homo sapiens [Lewis 2009]
- 0.000076 mM for N-[2-[4-(5-bromo-2-oxo-2,3-dihydro-1H-benzimidazol-1-yl)piperidin-1-yl]ethyl]-4-fluorobenzamide (isoform PLD2); Homo sapiens [Lewis 2009]
- 0.00008 mM for N-[2-[1-(4-fluorophenyl)-4-oxo-1,3,8-triazaspiro[4.5]dec-8-yl]ethyl]naphthalene-2-carboxamide (isozyme PLD2, pH and temperature not specified in the publication); Homo sapiens [Lavieri 2010]
- 0.00009 mM for N-[2-(4-oxo-1-phenyl-1,3,8-triazaspiro[4.5]dec-8-yl)ethyl]quinoline-3-carboxamide (isoform PLD2); Homo sapiens [Lavieri 2009]
- 0.000097 mM for N-[2-[4-(5-bromo-2-oxo-2,3-dihydro-1H-benzimidazol-1-yl)piperidin-1-yl]ethyl]-4-chlorobenzamide (isoform PLD2); Homo sapiens [Lewis 2009]
- 0.0001 mM for (1S,2S)-N-[(1S)-2-[4-(4-fluoro-2-oxo-2,3-dihydro-1H-benzimidazol-1-yl)piperidin-1-yl]-1-methylethyl]-2-phenylcyclopropanecarboxamide (isoform PLD1); Homo sapiens [Lewis 2009]
- 0.0001 mM for N-[2-[1-(4-bromophenyl)-4-oxo-1,3,8-triazaspiro[4.5]dec-8-yl]ethyl]-5-fluoro-1H-indole-2-carboxamide (isozyme PLD2, pH and temperature not specified in the publication); Homo sapiens [Lavieri 2010]
- 0.00011 mM for N-[2-(4-oxo-1-phenyl-1,3,8-triazaspiro[4.5]dec-8-yl)ethyl]naphthalene-2-carboxamide (isoform PLD2); Homo sapiens [Lavieri 2009]
- 0.00011 mM for N-[2-[4-(2-oxo-2,3-dihydro-1H-benzimidazol-1-yl)piperidin-1-yl]ethyl]-3,4-dihydronaphthalene-2-carboxamide (isoform PLD1); Homo sapiens [Lewis 2009]
- 0.00012 mM for 6-fluoro-N-[2-[4-(2-oxo-2,3-dihydro-1H-benzimidazol-1-yl)piperidin-1-yl]ethyl]naphthalene-2-carboxamide (isoform PLD1); Homo sapiens [Lewis 2009]
- 0.00013 mM for 4-fluoro-N-[(1S)-2-[4-(4-fluoro-2-oxo-2,3-dihydro-1H-benzimidazol-1-yl)piperidin-1-yl]-1-methylethyl]benzamide (isoform PLD1); Homo sapiens [Lewis 2009]
- 0.00014 mM for N-[(1S)-1-methyl-2-(4-oxo-1-phenyl-1,3,8-triazaspiro[4.5]dec-8-yl)ethyl]naphthalene-2-carboxamide (isoform PLD2); Homo sapiens [Lavieri 2009]
- 0.00014 mM for N-[2-[4-(5-fluoro-2-oxo-2,3-dihydro-1H-benzimidazol-1-yl)piperidin-1-yl]ethyl]naphthalene-2-carboxamide (isoform PLD2); Homo sapiens [Lewis 2009]
- 0.00015 mM for 3,4-difluoro-N-[(1S)-1-methyl-2-(4-oxo-1-phenyl-1,3,8-triazaspiro[4.5]dec-8-yl)ethyl]benzamide (isoform PLD1); Homo sapiens [Lavieri 2009]
- 0.00015 mM for N-[2-(4-oxo-1-phenyl-1,3,8-triazaspiro[4.5]dec-8-yl)ethyl]-1-benzothiophene-2-carboxamide (isoform PLD1); Homo sapiens [Lavieri 2009]
- 0.000187 mM for N-[(1S)-2-[4-(5-bromo-2-oxo-2,3-dihydro-1H-benzimidazol-1-yl)piperidin-1-yl]-1-methylethyl]-3,4-difluorobenzamide (isoform PLD2); Homo sapiens [Lewis 2009]
- 0.0002 mM for 3,4-difluoro-N-[(1S)-1-methyl-2-(4-oxo-1-phenyl-1,3,8-triazaspiro[4.5]dec-8-yl)ethyl]benzamide (isoform PLD2); Homo sapiens [Lavieri 2009]
- 0.0002 mM for N-[2-[1-(4-chlorophenyl)-4-oxo-1,3,8-triazaspiro[4.5]dec-8-yl]ethyl]quinoline-3-carboxamide (isozyme PLD2, pH and temperature not specified in the publication); Homo sapiens [Lavieri 2010]
- 0.00021 mM for 5-fluoro-N-[2-[1-(3-fluorophenyl)-4-oxo-1,3,8-triazaspiro[4.5]dec-8-yl]ethyl]-1H-indole-2-carboxamide (isozyme PLD1, pH and temperature not specified in the publication); Homo sapiens [Lavieri 2010]
- 0.00024 mM for N-[2-[4-(5-chloro-2-oxo-2,3-dihydro-1H-benzimidazol-1-yl)piperidin-1-yl]ethyl]-4-methylbenzamide (isoform PLD2); Homo sapiens [Lewis 2009]
- 0.00025 mM for N-[2-[1-(3-chlorophenyl)-4-oxo-1,3,8-triazaspiro[4.5]dec-8-yl]ethyl]-5-fluoro-1H-indole-2-carboxamide (isozyme PLD1, pH and temperature not specified in the publication); Homo sapiens [Lavieri 2010]
- 0.00029 mM for 5-fluoro-N-[2-[1-(4-fluorophenyl)-4-oxo-1,3,8-triazaspiro[4.5]dec-8-yl]ethyl]-1H-indole-2-carboxamide (isozyme PLD1, pH and temperature not specified in the publication); Homo sapiens [Lavieri 2010]
- 0.0003 mM for N-[2-[4-(4-chloro-2-oxo-2,3-dihydro-1H-benzimidazol-1-yl)piperidin-1-yl]ethyl]-4-fluorobenzamide (isoform PLD2); Homo sapiens [Lewis 2009]
- 0.000335 mM for N-[2-[1-(4-chlorophenyl)-4-oxo-1,3,8-triazaspiro[4.5]dec-8-yl]ethyl]-5-fluoro-1H-indole-2-carboxamide (isozyme PLD1, pH and temperature not specified in the publication); Homo sapiens [Lavieri 2010]
- 0.00035 mM for N-[2-[1-(4-bromophenyl)-4-oxo-1,3,8-triazaspiro[4.5]dec-8-yl]ethyl]naphthalene-2-carboxamide (isozyme PLD2, pH and temperature not specified in the publication); Homo sapiens [Lavieri 2010]
- 0.00036 mM for N-[(1S)-2-[4-(6-fluoro-2-oxo-2,3-dihydro-1H-benzimidazol-1-yl)piperidin-1-yl]-1-methylethyl]naphthalene-2-carboxamide (isoform PLD2); Homo sapiens [Lewis 2009]
- 0.00036 mM for N-[2-[1-(4-bromophenyl)-4-oxo-1,3,8-triazaspiro[4.5]dec-8-yl]ethyl]quinoline-3-carboxamide (isozyme PLD2, pH and temperature not specified in the publication); Homo sapiens [Lavieri 2010]
- 0.000375 mM for 4-fluoro-N-[2-[4-(5-fluoro-2-oxo-2,3-dihydro-1H-benzimidazol-1-yl)piperidin-1-yl]ethyl]benzamide (isoform PLD2); Homo sapiens [Lewis 2009]
- 0.00038 mM for N-[2-[4-(2-oxo-2,3-dihydro-1H-benzimidazol-1-yl)piperidin-1-yl]ethyl]naphthalene-2-carboxamide (isoform PLD2); Homo sapiens [Lewis 2009]
- 0.00039 mM for N-[2-[1-(3,4-difluorophenyl)-4-oxo-1,3,8-triazaspiro[4.5]dec-8-yl]ethyl]-5-fluoro-1H-indole-2-carboxamide (isozyme PLD1, pH and temperature not specified in the publication); Homo sapiens [Lavieri 2010]
- 0.00052 mM for (1S,2S)-N-[2-[4-(5-chloro-2-oxo-2,3-dihydro-1H-benzimidazol-1-yl)piperidin-1-yl]ethyl]-2-phenylcyclopropanecarboxamide (isoform PLD2); Homo sapiens [Lewis 2009]
- 0.00055 mM for 4-amino-3-methoxy-N-[2-(4-oxo-1-phenyl-1,3,8-triazaspiro[4.5]dec-8-yl)ethyl]benzamide (isoform PLD2); Homo sapiens [Lavieri 2009]
- 0.00061 mM for 4-fluoro-N-[2-[1-(4-fluorophenyl)-4-oxo-1,3,8-triazaspiro[4.5]dec-8-yl]ethyl]benzamide (isozyme PLD2, pH and temperature not specified in the publication); Homo sapiens [Lavieri 2010]
- 0.000655 mM for N-[2-[1-(4-chlorophenyl)-4-oxo-1,3,8-triazaspiro[4.5]dec-8-yl]ethyl]naphthalene-2-carboxamide (isozyme PLD2, pH and temperature not specified in the publication); Homo sapiens [Lavieri 2010]
- 0.00073 mM for N-[(1S)-2-[4-(5-chloro-2-oxo-2,3-dihydro-1H-benzimidazol-1-yl)piperidin-1-yl]-1-methylethyl]-3,4-difluorobenzamide (isoform PLD2); Homo sapiens [Lewis 2009]
- 0.00073 mM for N-[2-[4-(2-oxo-2,3-dihydro-1H-benzimidazol-1-yl)piperidin-1-yl]ethyl]-3-phenylprop-2-ynamide (isoform PLD2); Homo sapiens [Lewis 2009]
- 0.00074 mM for N-[2-[4-(2-oxo-2,3-dihydro-1H-benzimidazol-1-yl)piperidin-1-yl]ethyl]quinoline-6-carboxamide (isoform PLD2); Homo sapiens [Lewis 2009]
- 0.00085 mM for 6-fluoro-N-[2-[4-(2-oxo-2,3-dihydro-1H-benzimidazol-1-yl)piperidin-1-yl]ethyl]naphthalene-2-carboxamide (isoform PLD2); Homo sapiens [Lewis 2009]
- 0.00086 mM for N-[2-[4-(2-oxo-2,3-dihydro-1H-benzimidazol-1-yl)piperidin-1-yl]ethyl]-3,4-dihydronaphthalene-2-carboxamide (isoform PLD2); Homo sapiens [Lewis 2009]
- 0.00087 mM for N-[2-[1-(3-chlorophenyl)-4-oxo-1,3,8-triazaspiro[4.5]dec-8-yl]ethyl]quinoline-3-carboxamide (isozyme PLD1, pH and temperature not specified in the publication); Homo sapiens [Lavieri 2010]
- 0.00089 mM for N-[(1S)-2-[4-(5-bromo-2-oxo-2,3-dihydro-1H-benzimidazol-1-yl)piperidin-1-yl]-1-methylethyl]-4-chlorobenzamide (isoform PLD2); Homo sapiens [Lewis 2009]
- 0.000933 mM for N-[(1S)-2-[4-(5-chloro-2-oxo-2,3-dihydro-1H-benzimidazol-1-yl)piperidin-1-yl]-1-methylethyl]naphthalene-2-carboxamide (isoform PLD2); Homo sapiens [Lewis 2009]
- 0.00099 mM for N-[2-(4-oxo-1-phenyl-1,3,8-triazaspiro[4.5]dec-8-yl)ethyl]-1,2,3,4-tetrahydronaphthalene-2-carboxamide (isoform PLD2); Homo sapiens [Lavieri 2009]
- 0.001 mM for N-[2-(4-oxo-1-phenyl-1,3,8-triazaspiro[4.5]dec-8-yl)ethyl]naphthalene-2-carboxamide (isoform PLD1); Homo sapiens [Lavieri 2009]
- 0.00104 mM for 4-chloro-N-[(1S)-2-[4-(5-fluoro-2-oxo-2,3-dihydro-1H-benzimidazol-1-yl)piperidin-1-yl]-1-methylethyl]benzamide (isoform PLD2); Homo sapiens [Lewis 2009]
- 0.00115 mM for (1S,2S)-N-[(1S)-2-[4-(5-chloro-2-oxo-2,3-dihydro-1H-benzimidazol-1-yl)piperidin-1-yl]-1-methylethyl]-2-phenylcyclopropanecarboxamide (isoform PLD2); Homo sapiens [Lewis 2009]
- 0.0012 mM for 4-chloro-N-[(1S)-2-[4-(5-chloro-2-oxo-2,3-dihydro-1H-benzimidazol-1-yl)piperidin-1-yl]-1-methylethyl]benzamide (isoform PLD2); Homo sapiens [Lewis 2009]
- 0.0012 mM for N-[2-[1-(3-chlorophenyl)-4-oxo-1,3,8-triazaspiro[4.5]dec-8-yl]ethyl]naphthalene-2-carboxamide (isozyme PLD1, pH and temperature not specified in the publication); Homo sapiens [Lavieri 2010]
- 0.0014 mM for N-[(1S)-2-[4-(5-chloro-2-oxo-2,3-dihydro-1H-benzimidazol-1-yl)piperidin-1-yl]-1-methylethyl]-4-fluorobenzamide (isoform PLD2); Homo sapiens [Lewis 2009]
- 0.0015 mM for N-[2-[1-(3-fluorophenyl)-4-oxo-1,3,8-triazaspiro[4.5]dec-8-yl]ethyl]naphthalene-2-carboxamide (isozyme PLD1, pH and temperature not specified in the publication); Homo sapiens [Lavieri 2010]
- 0.0016 mM for N-[2-(4-oxo-1-phenyl-1,3,8-triazaspiro[4.5]dec-8-yl)ethyl]-3-phenylprop-2-ynamide (isoform PLD2); Homo sapiens [Lavieri 2009]
- 0.0017 mM for N-[2-[1-(4-fluorophenyl)-4-oxo-1,3,8-triazaspiro[4.5]dec-8-yl]ethyl]naphthalene-2-carboxamide (isozyme PLD1, pH and temperature not specified in the publication); Homo sapiens [Lavieri 2010]
- 0.0019 mM for N-[2-(4-oxo-1-phenyl-1,3,8-triazaspiro[4.5]dec-8-yl)ethyl]quinoline-3-carboxamide (isoform PLD1); Homo sapiens [Lavieri 2009]
- 0.002 mM for N-[2-[1-(4-fluorophenyl)-4-oxo-1,3,8-triazaspiro[4.5]dec-8-yl]ethyl]quinoline-3-carboxamide (isozyme PLD1, pH and temperature not specified in the publication); Homo sapiens [Lavieri 2010]
- 0.00206 mM for N-[2-[1-(3,4-difluorophenyl)-4-oxo-1,3,8-triazaspiro[4.5]dec-8-yl]ethyl]quinoline-3-carboxamide (isozyme PLD1, pH and temperature not specified in the publication); Homo sapiens [Lavieri 2010]
- 0.0021 mM for N-[2-(4-oxo-1-phenyl-1,3,8-triazaspiro[4.5]dec-8-yl)ethyl]-3-phenylprop-2-ynamide (isoform PLD1); Homo sapiens [Lavieri 2009]
- 0.00227 mM for N-[2-[1-(4-chlorophenyl)-4-oxo-1,3,8-triazaspiro[4.5]dec-8-yl]ethyl]naphthalene-2-carboxamide (isozyme PLD1, pH and temperature not specified in the publication); Homo sapiens [Lavieri 2010]
- 0.0025 mM for N-[2-[1-(3-fluorophenyl)-4-oxo-1,3,8-triazaspiro[4.5]dec-8-yl]ethyl]quinoline-2-carboxamide (isozyme PLD1, pH and temperature not specified in the publication); Homo sapiens [Lavieri 2010]
- 0.0026 mM for (1S,2S)-N-[(1S)-1-methyl-2-(4-oxo-1-phenyl-1,3,8-triazaspiro[4.5]dec-8-yl)ethyl]-2-phenylcyclopropanecarboxamide (isoform PLD1); Homo sapiens [Lavieri 2009]
- 0.0026 mM for 4-(4-(2-(3-methoxyphenyl)benzo[b]thiophen-3-yl)phenoxy)-N,N-dimethylethan-1-amine (isofom PLD1, cellular assay, pH 7.5, 37°C); Homo sapiens [Scott 2015]
- 0.0026 mM for desketoraloxifene (isoform PLD2, cellular assay, pH 7.5, 37°C); Homo sapiens [Scott 2015]
- 0.00266 mM for N-[2-[1-(4-bromophenyl)-4-oxo-1,3,8-triazaspiro[4.5]dec-8-yl]ethyl]-5-fluoro-1H-indole-2-carboxamide (isozyme PLD1, pH and temperature not specified in the publication); Homo sapiens [Lavieri 2010]
- 0.0027 mM for N-[2-[1-(4-bromophenyl)-4-oxo-1,3,8-triazaspiro[4.5]dec-8-yl]ethyl]quinoline-3-carboxamide (isozyme PLD1, pH and temperature not specified in the publication); Homo sapiens [Lavieri 2010]
- 0.0028 mM for N-[2-[1-(3,4-difluorophenyl)-4-oxo-1,3,8-triazaspiro[4.5]dec-8-yl]ethyl]naphthalene-2-carboxamide (isozyme PLD1, pH and temperature not specified in the publication); Homo sapiens [Lavieri 2010]
- 0.0031 mM for 4-fluoro-N-[(1S)-2-[4-(5-fluoro-2-oxo-2,3-dihydro-1H-benzimidazol-1-yl)piperidin-1-yl]-1-methylethyl]benzamide (isoform PLD2); Homo sapiens [Lewis 2009]
- 0.0034 mM for 3-methyl-N-[(1S)-1-methyl-2-(4-oxo-1-phenyl-1,3,8-triazaspiro[4.5]dec-8-yl)ethyl]benzamide (isoform PLD1); Homo sapiens [Lavieri 2009]
- 0.00347 mM for N-[2-[1-(3-chlorophenyl)-4-oxo-1,3,8-triazaspiro[4.5]dec-8-yl]ethyl]-4-fluorobenzamide (isozyme PLD1, pH and temperature not specified in the publication); Homo sapiens [Lavieri 2010]
- 0.0035 mM for N-[2-[1-(4-chlorophenyl)-4-oxo-1,3,8-triazaspiro[4.5]dec-8-yl]ethyl]quinoline-3-carboxamide (isozyme PLD1, pH and temperature not specified in the publication); Homo sapiens [Lavieri 2010]
- 0.0038 mM for (1S,2S)-N-[(1S)-2-[4-(6-chloro-2-oxo-2,3-dihydro-1H-benzimidazol-1-yl)piperidin-1-yl]-1-methylethyl]-2-phenylcyclopropanecarboxamide (isoform PLD2); Homo sapiens [Lewis 2009]

References:
[Yang 1969] Yang, S.F. Phospholipase D from savoy cabbage (1969), Methods Enzymol., 14, 208-210.
[Kokusho 1987] Kokusho, Y.; Kato, S.; Machida, H.; Iwasaki, S. Purification and properties of phospholipase D from Actinomadura sp.strain no.362 (1987), Agric. Biol. Chem., 51, 2515-2524.
[Taki 1981] Taki, T.; Kanfer, J.N. Phospholipase D from rat brain (1981), Methods Enzymol., 71, 746-750.
[Taki 1979] Taki, T.; Kanfer, J.N. Partial purification and properties of a rat brain phospholipase (1979), J. Biol. Chem., 254, 9761-9765.
[Imamura 1979] Imamura, S.; Horiuti, Y. Purification of Streptomyces chromofuscus phospholipase D by hydrophobic affinity chromatography on palmitoyl cellulose (1979), J. Biochem., 85, 79-95.
[Okawa 1974] Okawa, Y.; Yamaguchi, T. Studies on phospholipases from Streptomyces (1974), J. Biochem., 78, 363-372.
[Vinggaard 1995] Vinggaard, A.M.; Hansen, H.S. Characterization and partial purification of phospholipase D from human placenta (1995), Biochim. Biophys. Acta, 1258, 169-176.
[Abousalham 1993] Abousalham, A.; Riviere, M.; Teissere, M.; Verger, R. Improved purification and biochemical characterization of phospholipase D from cabbage (1993), Biochim. Biophys. Acta, 1158, 1-7.
[Min 1998] Min, D.S.; Park, S.K.; Exton, J.H. Characterization of a rat brain phospholipase D isozyme (1998), J. Biol. Chem., 273, 7044-7051.
[Okamura 1994] Okamura, S.; Yamashita, S. Purification and characterization of phosphatidylcholine phospholipase D from pig lung (1994), J. Biol. Chem., 269, 31207-31213.
[Salvador 1998] Salvador, G.A.; Giusto, N.M. Characterization of phospholipase D activity in bovine photoreceptor membranes (1998), Lipids, 33, 853-860.
[Ueda 2001] Ueda, N.; Liu, Q.; Yamanaka, K. Marked activation of the N-acylphosphatidylethanolamine-hydrolyzing phosphodiesterase by divalent cations (2001), Biochim. Biophys. Acta, 1532, 121-127.
[Virto 2000] Virto, C.; Svensson, I.; Adlercreutz, P. Hydrolytic and transphosphatidylation activities of phospholipase D from Savoy cabbage towards lysophosphatidylcholine (2000), Chem. Phys. Lipids, 106, 41-51.
[Tang 2002] Tang, X.; Waksman, M.; Ely, Y.; Liscovitch, M. Characterization and regulation of yeast Ca2+-dependent phosphatidylethanolamine-phospholipase D activity (2002), Eur. J. Biochem., 269, 3821-3830.
[Lim 2002] Lim, S.K.; Choi, J.W.; Chung, M.H.; Lee, E.T.; Khang, Y.H.; Kim, S.D.; Nam, D.H. Production and characterization of extracellular phospholipase D from Streptomyces sp. YU100 (2002), J. Microbiol. Biotechnol., 12, 189-195.
[Kurz 2004a] Kurz, T.; Kemken, D.; Mier, K.; Weber, I.; Richardt, G. Human cardiac phospholipase D activity is tightly controlled by phosphatidylinositol 4,5-bisphosphate (2004), J. Mol. Cell. Cardiol., 36, 225-232.
[Huang 2000] Huang, Y.; Zhang, X.Y.; Liu, F.; Chen, H.L. Regulation of phospholipase D from human hepatocarcinoma cell line by purine nucleotides and protein kinase A (2000), Mol. Cell. Biochem., 207, 3-8.
[Chae 2005] Chae, Y.C.; Lee, S.; Lee, H.Y.; Heo, K.; Kim, J.H.; Suh, P.G.; Ryu, S.H. Inhibition of muscarinic receptor-linked phospholipase D activation by association with tubulin (2005), J. Biol. Chem., 280, 3723-3730.
[Hornberger 2006] Hornberger, T.A.; Chu, W.K.; mak, Y.W.; Hsiung, J.W.; Huang, S.A.; Chien, S. The role of phospholipase D and phosphatidic acid in the mechanical activation of mTOR signaling in skeletal muscle (2006), Proc. Natl. Acad. Sci. USA, 103, 4741-4746.
[Motes 2005] Motes, C.M.; Pechter, P.; Yoo, C.M.; Wang, Y.S.; Chapman, K.D.; Blancaflor, E.B. Differential effects of two phospholipase D inhibitors, 1-butanol and N-acylethanolamine, on in vivo cytoskeletal organization and Arabidopsis seedling growth (2005), Protoplasma, 226, 109-123.
[Simkhada 2007] Simkhada, J.R.; Cho, S.S.; Lee, H.J.; Yoo, J.C. Purification and biochemical properties of phospholipase D (PLD57) produced by Streptomyces sp. CS-57 (2007), Arch. Pharm. Res., 30, 1302-1308.
[Qin 2006] Qin, C.; Li, M.; Qin, W.; Bahn, S.C.; Wang, C.; Wang, X. Expression and characterization of Arabidopsis phospholipase Dgamma 2 (2006), Biochim. Biophys. Acta, 1761, 1450-1458.
[Tsuruta 2007] Tsuruta, H.; Hayashi, R.; Ohkawa, H.; Ohkatsu, N.; Morimoto, M.; Nishimoto, K.; Santou, S.; Aizono, Y. Characterisitics and gene cloning of phospholipase D of the psychrophile, Shewanella sp. (2007), Biosci. Biotechnol. Biochem., 71, 2534-2542.
[Lewis 2009] Lewis, J.A.; Scott, S.A.; Lavieri, R.; Buck, J.R.; Selvy, P.E.; Stoops, S.L.; Armstrong, M.D.; Brown, H.A.; Lindsley, C.W. Design and synthesis of isoform-selective phospholipase D (PLD) inhibitors. Part I: Impact of alternative halogenated privileged structures for PLD1 specificity (2009), Bioorg. Med. Chem. Lett., 19, 1916-1920.
[Lavieri 2009] Lavieri, R.; Scott, S.A.; Lewis, J.A.; Selvy, P.E.; Armstrong, M.D.; Alex Brown, H.; Lindsley, C.W. Design and synthesis of isoform-selective phospholipase D (PLD) inhibitors. Part II. Identification of the 1,3,8-triazaspiro[4,5]decan-4-one privileged structure that engenders PLD2 selectivity (2009), Bioorg. Med. Chem. Lett., 19, 2240-2243.
[Simkhada 2009a] Simkhada, J.R.; Lee, H.J.; Jang, S.Y.; Kim, J.H.; Lee, H.C.; Sohng, J.K.; Yoo, J.C. A novel low molecular weight phospholipase D from Streptomyces sp. CS684 (2009), Biores. Technol., 100, 1388-1393.
[Nagasaki 2008] Nagasaki, A.; Inotsume, K.; Kanada, M.; Uyeda, T.Q. Phospholipase D is essential for keratocyte-like migration of NBT-II cells (2008), Cell Struct. Funct., 33, 27-33.
[Vorland 2008b] Vorland, M.; Holmsen, H. Phospholipase D activity in human platelets is inhibited by protein kinase A, involving inhibition of phospholipase D1 translocation (2008), Platelets, 19, 300-307.
[Monreal 2010] Monreal, J.A.; Lopez-Baena, F.J.; Vidal, J.; Echevarria, C.; Garcia-Maurino, S. Involvement of phospholipase D and phosphatidic acid in the light-dependent up-regulation of sorghum leaf phosphoenolpyruvate carboxylase-kinase (2010), J. Exp. Bot., 61, 2819-2827.
[Mander 2009] Mander, P.; Simkhada, J.R.; Cho, S.S.; Park, S.J.; Choi, H.S.; Lee, H.C.; Sohng, J.K.; Yoo, J.C. A novel Ca2+-dependent phospholipase D from Streptomyces tendae, possessing only hydrolytic activity (2009), Arch. Pharm. Res., 32, 1461-1467.
[Issuree 2009] Issuree, P.D.; Pushparaj, P.N.; Pervaiz, S.; Melendez, A.J. Resveratrol attenuates C5a-induced inflammatory responses in vitro and in vivo by inhibiting phospholipase D and sphingosine kinase activities (2009), FASEB J., 23, 2412-2424.
[Cowell 2009] Cowell, C.F.; Doeppler, H.; Yan, I.K.; Hausser, A.; Umezawa, Y.; Storz, P. Mitochondrial diacylglycerol initiates protein-kinase D1-mediated ROS signaling (2009), J. Cell Sci., 122, 919-928.
[Madrid 2010] Madrid, E.; Corchete, P. Silymarin secretion and its elicitation by methyl jasmonate in cell cultures of Silybum marianum is mediated by phospholipase D-phosphatidic acid (2010), J. Exp. Bot., 61, 747-754.
[Koch 2009] Koch, T.; Seifert, A.; Wu, D.F.; Rankovic, M.; Kraus, J.; Boerner, C.; Brandenburg, L.O.; Schroeder, H.; Hoellt, V. mu-opioid receptor-stimulated synthesis of reactive oxygen species is mediated via phospholipase D2 (2009), J. Neurochem., 110, 1288-1296.
[Mor 2009] Mor, A.; Wynne, J.P.; Ahearn, I.M.; Dustin, M.L.; Du, G.; Philips, M.R. Phospholipase D1 regulates lymphocyte adhesion via upregulation of Rap1 at the plasma membrane (2009), Mol. Cell. Biol., 29, 3297-3306.
[Pleskot 2010] Pleskot, R.; Potocky, M.; Pejchar, P.; Linek, J.; Bezvoda, R.; Martinec, J.; Valentova, O.; Novotna, Z.; Zarsky, V. Mutual regulation of plant phospholipase D and the actin cytoskeleton (2010), Plant J., 62, 494-507.
[Lavieri 2010] Lavieri, R.R.; Scott, S.A.; Selvy, P.E.; Kim, K.; Jadhav, S.; Morrison, R.D.; Daniels, J.S.; Brown, H.A.; Lindsley, C.W. Design, synthesis, and biological evaluation of halogenated N-(2-(4-oxo-1-phenyl-1,3,8-triazaspiro[4.5]decan-8-yl)ethyl)benzamides: discovery of an isoform-selective small molecule phospholipase D2 inhibitor (2010), J. Med. Chem., 53, 6706-6719.
[Scott 2015] Scott, S.; Spencer, C.; OReilly, M.; Brown, K.; Lavieri, R.; Cho, C.; Jung, D.; Larock, R.; Brown, H.; Lindsley, C. Discovery of desketoraloxifene analogues as inhibitors of mammalian, Pseudomonas aeruginosa, and NAPE phospholipase D enzymes (2015), ACS Chem. Biol., 10, 421-432 .
[Zhou 2018] Zhou, W.B.; Gong, J.S.; Hou, H.J.; Li, H.; Lu, Z.M.; Xu, H.Y.; Xu, Z.H.; Shi, J.S. Mining of a phospholipase D and its application in enzymatic preparation of phosphatidylserine (2018), Bioengineered, 9, 80-89 .
[Mao 2017] Mao, X.; Liu, Q.; Qiu, Y.; Fan, X.; Han, Q.; Liu, Y.; Zhang, L.; Xue, C. Identification of a novel phospholipase D with high transphosphatidylation activity and its application in synthesis of phosphatidylserine and DHA-phosphatidylserine (2017), J. Biotechnol., 249, 51-58 .
[Khatoon 2015] Khatoon, H.; Mansfeld, J.; Schierhorn, A.; Ulbrich-Hofmann, R. Purification, sequencing and characterization of phospholipase D from Indian mustard seeds (2015), Phytochemistry, 117, 65-75 .